YNCP0019W (SGD:S000006677)
GO-CAM causal activity model. Organism: Saccharomyces cerevisiae S288C.

Annotated activities:
- YNCP0019W acts in translational elongation [PMID 9023104]
- YNCP0019W has triplet codon-amino acid adaptor activity [PMID 9023104]
Other statements:
- YNCP0019W (located in cytosol) [PMID 9023104]